BIRC8: innate immunity interactions
Curated in InnateDB. Organism: Homo sapiens.

- XAF1 physically interacts with BIRC8 (physical interaction). anti tag coimmunoprecipitation, embryonic kidney cell line, PMID 17613533